Curated chemical-gene interactions, Comparative Toxicogenomics Database
Organism: organism not stated

Interactions in context:
- CYP2E1 affects the oxidation of the compound (PMID 17341656)

Compound: diallyl sulfone (MeSH C068327)
